Pathway: L-proline biosynthesis
Organism: Rhizobium etli (strain CIAT 652)

Class: Amino-acid biosynthesis

Sub-pathway: L-glutamate 5-semialdehyde from L-glutamate
Step 1 of 2: Glutamate 5-kinase, gene proB (RHECIAT_CH0004357), UniProt B3PRZ4, EC 2.7.2.11
  L-glutamate + ATP = L-glutamyl 5-phosphate + ADP [RHEA:14877]
  Location: Cytoplasm
  Evidence for the pathway: by sequence model
Step 2 of 2: Gamma-glutamyl phosphate reductase, gene proA (RHECIAT_CH0004358), UniProt B3PRZ5, EC 1.2.1.41
  L-glutamate 5-semialdehyde + phosphate + NADP(+) = L-glutamyl 5-phosphate + NADPH + H(+) [RHEA:19541]
  Location: Cytoplasm
  Function: Catalyzes the NADPH-dependent reduction of L-glutamate 5-phosphate into L-glutamate 5-semialdehyde and phosphate. The product spontaneously undergoes cyclization to form 1-pyrroline-5-carboxylate.
  Evidence for the pathway: by sequence model
